Curated chemical-gene interactions, Comparative Toxicogenomics Database (part 27 of 110)
Organism: Homo sapiens

- [NOG protein co-treated with Valproic Acid co-treated with the compound co-treated with 4-(5-benzo(1,3)dioxol-5-yl-4-pyridin-2-yl-1H-imidazol-2-yl)benzamide] results in increased expression of EAF2 mRNA (PMID 27188386)
- [NOG protein co-treated with entinostat co-treated with the compound co-treated with 4-(5-benzo(1,3)dioxol-5-yl-4-pyridin-2-yl-1H-imidazol-2-yl)benzamide] results in increased expression of EARS2 mRNA (PMID 27188386)
- [NOG protein co-treated with Panobinostat co-treated with the compound co-treated with 4-(5-benzo(1,3)dioxol-5-yl-4-pyridin-2-yl-1H-imidazol-2-yl)benzamide] results in increased expression of EBF1 mRNA (PMID 27188386)
- [NOG protein co-treated with p-Chloromercuribenzoic Acid co-treated with the compound co-treated with 4-(5-benzo(1,3)dioxol-5-yl-4-pyridin-2-yl-1H-imidazol-2-yl)benzamide] results in decreased expression of EBF1 mRNA (PMID 27188386)
- [NOG protein co-treated with trichostatin A co-treated with the compound co-treated with 4-(5-benzo(1,3)dioxol-5-yl-4-pyridin-2-yl-1H-imidazol-2-yl)benzamide] results in increased expression of EBF1 mRNA (PMID 27188386)
- [NOG protein co-treated with Valproic Acid co-treated with the compound co-treated with 4-(5-benzo(1,3)dioxol-5-yl-4-pyridin-2-yl-1H-imidazol-2-yl)benzamide] results in increased expression of EBF1 mRNA (PMID 27188386)
- [NOG protein co-treated with Vorinostat co-treated with the compound co-treated with 4-(5-benzo(1,3)dioxol-5-yl-4-pyridin-2-yl-1H-imidazol-2-yl)benzamide] results in increased expression of EBF1 mRNA (PMID 27188386)
- [NOG protein co-treated with entinostat co-treated with the compound co-treated with 4-(5-benzo(1,3)dioxol-5-yl-4-pyridin-2-yl-1H-imidazol-2-yl)benzamide] results in increased expression of EBI3 mRNA (PMID 27188386)
- [NOG protein co-treated with Panobinostat co-treated with the compound co-treated with 4-(5-benzo(1,3)dioxol-5-yl-4-pyridin-2-yl-1H-imidazol-2-yl)benzamide] results in increased expression of EBI3 mRNA (PMID 27188386)
- [NOG protein co-treated with Phenylmercuric Acetate co-treated with the compound co-treated with 4-(5-benzo(1,3)dioxol-5-yl-4-pyridin-2-yl-1H-imidazol-2-yl)benzamide] results in increased expression of EBI3 mRNA (PMID 27188386)
- [NOG protein co-treated with Valproic Acid co-treated with the compound co-treated with 4-(5-benzo(1,3)dioxol-5-yl-4-pyridin-2-yl-1H-imidazol-2-yl)benzamide] results in increased expression of EBNA1BP2 mRNA (PMID 27188386)
- [NOG protein co-treated with Phenylmercuric Acetate co-treated with the compound co-treated with 4-(5-benzo(1,3)dioxol-5-yl-4-pyridin-2-yl-1H-imidazol-2-yl)benzamide] results in increased expression of ECE1 mRNA (PMID 27188386)
- [NOG protein co-treated with Valproic Acid co-treated with the compound co-treated with 4-(5-benzo(1,3)dioxol-5-yl-4-pyridin-2-yl-1H-imidazol-2-yl)benzamide] results in increased expression of ECE1 mRNA (PMID 27188386)
- [NOG protein co-treated with Valproic Acid co-treated with the compound co-treated with 4-(5-benzo(1,3)dioxol-5-yl-4-pyridin-2-yl-1H-imidazol-2-yl)benzamide] results in increased expression of ECE2 mRNA (PMID 27188386)
- [NOG protein co-treated with Phenylmercuric Acetate co-treated with the compound co-treated with 4-(5-benzo(1,3)dioxol-5-yl-4-pyridin-2-yl-1H-imidazol-2-yl)benzamide] results in decreased expression of ECHDC2 mRNA (PMID 27188386)
- [NOG protein co-treated with Phenylmercuric Acetate co-treated with the compound co-treated with 4-(5-benzo(1,3)dioxol-5-yl-4-pyridin-2-yl-1H-imidazol-2-yl)benzamide] results in decreased expression of ECHDC3 mRNA (PMID 27188386)
- [NOG protein co-treated with entinostat co-treated with the compound co-treated with 4-(5-benzo(1,3)dioxol-5-yl-4-pyridin-2-yl-1H-imidazol-2-yl)benzamide] results in increased expression of ECI2 mRNA (PMID 27188386)
- [NOG protein co-treated with trichostatin A co-treated with the compound co-treated with 4-(5-benzo(1,3)dioxol-5-yl-4-pyridin-2-yl-1H-imidazol-2-yl)benzamide] results in increased expression of ECI2 mRNA (PMID 27188386)
- [NOG protein co-treated with Valproic Acid co-treated with the compound co-treated with 4-(5-benzo(1,3)dioxol-5-yl-4-pyridin-2-yl-1H-imidazol-2-yl)benzamide] results in increased expression of ECI2 mRNA (PMID 27188386)
- [NOG protein co-treated with entinostat co-treated with the compound co-treated with 4-(5-benzo(1,3)dioxol-5-yl-4-pyridin-2-yl-1H-imidazol-2-yl)benzamide] results in decreased expression of ECPAS mRNA (PMID 27188386)
- [NOG protein co-treated with Panobinostat co-treated with the compound co-treated with 4-(5-benzo(1,3)dioxol-5-yl-4-pyridin-2-yl-1H-imidazol-2-yl)benzamide] results in decreased expression of ECPAS mRNA (PMID 27188386)
- [NOG protein co-treated with Phenylmercuric Acetate co-treated with the compound co-treated with 4-(5-benzo(1,3)dioxol-5-yl-4-pyridin-2-yl-1H-imidazol-2-yl)benzamide] results in decreased expression of ECPAS mRNA (PMID 27188386)
- [NOG protein co-treated with Valproic Acid co-treated with the compound co-treated with 4-(5-benzo(1,3)dioxol-5-yl-4-pyridin-2-yl-1H-imidazol-2-yl)benzamide] results in decreased expression of ECPAS mRNA (PMID 27188386)
- [NOG protein co-treated with entinostat co-treated with the compound co-treated with 4-(5-benzo(1,3)dioxol-5-yl-4-pyridin-2-yl-1H-imidazol-2-yl)benzamide] results in increased expression of ECRG4 mRNA (PMID 27188386)
- [NOG protein co-treated with Valproic Acid co-treated with the compound co-treated with 4-(5-benzo(1,3)dioxol-5-yl-4-pyridin-2-yl-1H-imidazol-2-yl)benzamide] results in increased expression of ECRG4 mRNA (PMID 27188386)
- [NOG protein co-treated with trichostatin A co-treated with the compound co-treated with 4-(5-benzo(1,3)dioxol-5-yl-4-pyridin-2-yl-1H-imidazol-2-yl)benzamide] results in decreased expression of ECT2 mRNA (PMID 27188386)
- [NOG protein co-treated with Valproic Acid co-treated with the compound co-treated with 4-(5-benzo(1,3)dioxol-5-yl-4-pyridin-2-yl-1H-imidazol-2-yl)benzamide] results in increased expression of EDA mRNA (PMID 27188386)
- [NOG protein co-treated with Phenylmercuric Acetate co-treated with the compound co-treated with 4-(5-benzo(1,3)dioxol-5-yl-4-pyridin-2-yl-1H-imidazol-2-yl)benzamide] results in increased expression of EDIL3 mRNA (PMID 27188386)
- [NOG protein co-treated with Valproic Acid co-treated with the compound co-treated with 4-(5-benzo(1,3)dioxol-5-yl-4-pyridin-2-yl-1H-imidazol-2-yl)benzamide] results in increased expression of EDIL3 mRNA (PMID 27188386)
- [NOG protein co-treated with belinostat co-treated with the compound co-treated with 4-(5-benzo(1,3)dioxol-5-yl-4-pyridin-2-yl-1H-imidazol-2-yl)benzamide] results in increased expression of EDN1 mRNA (PMID 27188386)
- [NOG protein co-treated with entinostat co-treated with the compound co-treated with 4-(5-benzo(1,3)dioxol-5-yl-4-pyridin-2-yl-1H-imidazol-2-yl)benzamide] results in increased expression of EDN1 mRNA (PMID 27188386)
- [NOG protein co-treated with mercuric bromide co-treated with the compound co-treated with 4-(5-benzo(1,3)dioxol-5-yl-4-pyridin-2-yl-1H-imidazol-2-yl)benzamide] results in increased expression of EDN1 mRNA (PMID 27188386)
- [NOG protein co-treated with Panobinostat co-treated with the compound co-treated with 4-(5-benzo(1,3)dioxol-5-yl-4-pyridin-2-yl-1H-imidazol-2-yl)benzamide] results in increased expression of EDN1 mRNA (PMID 27188386)
- [NOG protein co-treated with Phenylmercuric Acetate co-treated with the compound co-treated with 4-(5-benzo(1,3)dioxol-5-yl-4-pyridin-2-yl-1H-imidazol-2-yl)benzamide] results in increased expression of EDN1 mRNA (PMID 27188386)
- [NOG protein co-treated with trichostatin A co-treated with the compound co-treated with 4-(5-benzo(1,3)dioxol-5-yl-4-pyridin-2-yl-1H-imidazol-2-yl)benzamide] results in increased expression of EDN1 mRNA (PMID 27188386)
- [NOG protein co-treated with Valproic Acid co-treated with the compound co-treated with 4-(5-benzo(1,3)dioxol-5-yl-4-pyridin-2-yl-1H-imidazol-2-yl)benzamide] results in increased expression of EDN3 mRNA (PMID 27188386)
- [NOG protein co-treated with belinostat co-treated with the compound co-treated with 4-(5-benzo(1,3)dioxol-5-yl-4-pyridin-2-yl-1H-imidazol-2-yl)benzamide] results in increased expression of EDNRA mRNA (PMID 27188386)
- [NOG protein co-treated with Panobinostat co-treated with the compound co-treated with 4-(5-benzo(1,3)dioxol-5-yl-4-pyridin-2-yl-1H-imidazol-2-yl)benzamide] results in increased expression of EDNRA mRNA (PMID 27188386)
- [NOG protein co-treated with Phenylmercuric Acetate co-treated with the compound co-treated with 4-(5-benzo(1,3)dioxol-5-yl-4-pyridin-2-yl-1H-imidazol-2-yl)benzamide] results in increased expression of EDNRA mRNA (PMID 27188386)
- [NOG protein co-treated with trichostatin A co-treated with the compound co-treated with 4-(5-benzo(1,3)dioxol-5-yl-4-pyridin-2-yl-1H-imidazol-2-yl)benzamide] results in increased expression of EDNRA mRNA (PMID 27188386)
- [NOG protein co-treated with Valproic Acid co-treated with the compound co-treated with 4-(5-benzo(1,3)dioxol-5-yl-4-pyridin-2-yl-1H-imidazol-2-yl)benzamide] results in increased expression of EDNRA mRNA (PMID 27188386)
- [NOG protein co-treated with Vorinostat co-treated with the compound co-treated with 4-(5-benzo(1,3)dioxol-5-yl-4-pyridin-2-yl-1H-imidazol-2-yl)benzamide] results in increased expression of EDNRA mRNA (PMID 27188386)
- [NOG protein co-treated with belinostat co-treated with the compound co-treated with 4-(5-benzo(1,3)dioxol-5-yl-4-pyridin-2-yl-1H-imidazol-2-yl)benzamide] results in increased expression of EDNRB mRNA (PMID 27188386)
- [NOG protein co-treated with entinostat co-treated with the compound co-treated with 4-(5-benzo(1,3)dioxol-5-yl-4-pyridin-2-yl-1H-imidazol-2-yl)benzamide] results in increased expression of EDNRB mRNA (PMID 27188386)
- [NOG protein co-treated with Panobinostat co-treated with the compound co-treated with 4-(5-benzo(1,3)dioxol-5-yl-4-pyridin-2-yl-1H-imidazol-2-yl)benzamide] results in increased expression of EDNRB mRNA (PMID 27188386)
- [NOG protein co-treated with Phenylmercuric Acetate co-treated with the compound co-treated with 4-(5-benzo(1,3)dioxol-5-yl-4-pyridin-2-yl-1H-imidazol-2-yl)benzamide] results in increased expression of EDNRB mRNA (PMID 27188386)
- [NOG protein co-treated with trichostatin A co-treated with the compound co-treated with 4-(5-benzo(1,3)dioxol-5-yl-4-pyridin-2-yl-1H-imidazol-2-yl)benzamide] results in increased expression of EDNRB mRNA (PMID 27188386)
- [NOG protein co-treated with Valproic Acid co-treated with the compound co-treated with 4-(5-benzo(1,3)dioxol-5-yl-4-pyridin-2-yl-1H-imidazol-2-yl)benzamide] results in increased expression of EDNRB mRNA (PMID 27188386)
- [NOG protein co-treated with Vorinostat co-treated with the compound co-treated with 4-(5-benzo(1,3)dioxol-5-yl-4-pyridin-2-yl-1H-imidazol-2-yl)benzamide] results in increased expression of EDNRB mRNA (PMID 27188386)
- [NOG protein co-treated with Valproic Acid co-treated with the compound co-treated with 4-(5-benzo(1,3)dioxol-5-yl-4-pyridin-2-yl-1H-imidazol-2-yl)benzamide] results in increased expression of EEA1 mRNA (PMID 27188386)
- [NOG protein co-treated with Valproic Acid co-treated with the compound co-treated with 4-(5-benzo(1,3)dioxol-5-yl-4-pyridin-2-yl-1H-imidazol-2-yl)benzamide] results in increased expression of EED mRNA (PMID 27188386)
- [NOG protein co-treated with Valproic Acid co-treated with the compound co-treated with 4-(5-benzo(1,3)dioxol-5-yl-4-pyridin-2-yl-1H-imidazol-2-yl)benzamide] results in decreased expression of EEF1A1 mRNA (PMID 27188386)
- [NOG protein co-treated with entinostat co-treated with the compound co-treated with 4-(5-benzo(1,3)dioxol-5-yl-4-pyridin-2-yl-1H-imidazol-2-yl)benzamide] results in increased expression of EEF1A2 mRNA (PMID 27188386)
- [NOG protein co-treated with Valproic Acid co-treated with the compound co-treated with 4-(5-benzo(1,3)dioxol-5-yl-4-pyridin-2-yl-1H-imidazol-2-yl)benzamide] results in increased expression of EEF1A2 mRNA (PMID 27188386)
- [NOG protein co-treated with mercuric bromide co-treated with the compound co-treated with 4-(5-benzo(1,3)dioxol-5-yl-4-pyridin-2-yl-1H-imidazol-2-yl)benzamide] results in decreased expression of EEF1AKMT2 mRNA (PMID 27188386)
- [NOG protein co-treated with p-Chloromercuribenzoic Acid co-treated with the compound co-treated with 4-(5-benzo(1,3)dioxol-5-yl-4-pyridin-2-yl-1H-imidazol-2-yl)benzamide] results in decreased expression of EEF1AKMT2 mRNA (PMID 27188386)
- [NOG protein co-treated with Phenylmercuric Acetate co-treated with the compound co-treated with 4-(5-benzo(1,3)dioxol-5-yl-4-pyridin-2-yl-1H-imidazol-2-yl)benzamide] results in decreased expression of EEF1AKMT2 mRNA (PMID 27188386)
- [NOG protein co-treated with Valproic Acid co-treated with the compound co-treated with 4-(5-benzo(1,3)dioxol-5-yl-4-pyridin-2-yl-1H-imidazol-2-yl)benzamide] results in decreased expression of EEF1AKMT2 mRNA (PMID 27188386)
- [NOG protein co-treated with p-Chloromercuribenzoic Acid co-treated with the compound co-treated with 4-(5-benzo(1,3)dioxol-5-yl-4-pyridin-2-yl-1H-imidazol-2-yl)benzamide] results in decreased expression of EEF1AKMT3 mRNA (PMID 27188386)
- [NOG protein co-treated with trichostatin A co-treated with the compound co-treated with 4-(5-benzo(1,3)dioxol-5-yl-4-pyridin-2-yl-1H-imidazol-2-yl)benzamide] results in increased expression of EEF2K mRNA (PMID 27188386)
- [NOG protein co-treated with Valproic Acid co-treated with the compound co-treated with 4-(5-benzo(1,3)dioxol-5-yl-4-pyridin-2-yl-1H-imidazol-2-yl)benzamide] results in increased expression of EEF2K mRNA (PMID 27188386)
- [NOG protein co-treated with Phenylmercuric Acetate co-treated with the compound co-treated with 4-(5-benzo(1,3)dioxol-5-yl-4-pyridin-2-yl-1H-imidazol-2-yl)benzamide] results in increased expression of EFCAB14 mRNA (PMID 27188386)
- [NOG protein co-treated with p-Chloromercuribenzoic Acid co-treated with the compound co-treated with 4-(5-benzo(1,3)dioxol-5-yl-4-pyridin-2-yl-1H-imidazol-2-yl)benzamide] results in increased expression of EFCAB6 mRNA (PMID 27188386)
- [NOG protein co-treated with Phenylmercuric Acetate co-treated with the compound co-treated with 4-(5-benzo(1,3)dioxol-5-yl-4-pyridin-2-yl-1H-imidazol-2-yl)benzamide] results in increased expression of EFEMP1 mRNA (PMID 27188386)
- [NOG protein co-treated with Valproic Acid co-treated with the compound co-treated with 4-(5-benzo(1,3)dioxol-5-yl-4-pyridin-2-yl-1H-imidazol-2-yl)benzamide] results in increased expression of EFEMP1 mRNA (PMID 27188386)
- [NOG protein co-treated with Valproic Acid co-treated with the compound co-treated with 4-(5-benzo(1,3)dioxol-5-yl-4-pyridin-2-yl-1H-imidazol-2-yl)benzamide] results in decreased expression of EFEMP2 mRNA (PMID 27188386)
- [NOG protein co-treated with entinostat co-treated with the compound co-treated with 4-(5-benzo(1,3)dioxol-5-yl-4-pyridin-2-yl-1H-imidazol-2-yl)benzamide] results in decreased expression of EFHB mRNA (PMID 27188386)
- [NOG protein co-treated with p-Chloromercuribenzoic Acid co-treated with the compound co-treated with 4-(5-benzo(1,3)dioxol-5-yl-4-pyridin-2-yl-1H-imidazol-2-yl)benzamide] results in increased expression of EFHB mRNA (PMID 27188386)
- [NOG protein co-treated with trichostatin A co-treated with the compound co-treated with 4-(5-benzo(1,3)dioxol-5-yl-4-pyridin-2-yl-1H-imidazol-2-yl)benzamide] results in decreased expression of EFHC1 mRNA (PMID 27188386)
- [NOG protein co-treated with mercuric bromide co-treated with the compound co-treated with 4-(5-benzo(1,3)dioxol-5-yl-4-pyridin-2-yl-1H-imidazol-2-yl)benzamide] results in decreased expression of EFHC2 mRNA (PMID 27188386)
- [NOG protein co-treated with Phenylmercuric Acetate co-treated with the compound co-treated with 4-(5-benzo(1,3)dioxol-5-yl-4-pyridin-2-yl-1H-imidazol-2-yl)benzamide] results in decreased expression of EFHC2 mRNA (PMID 27188386)
- [NOG protein co-treated with Vorinostat co-treated with the compound co-treated with 4-(5-benzo(1,3)dioxol-5-yl-4-pyridin-2-yl-1H-imidazol-2-yl)benzamide] results in decreased expression of EFHD1 mRNA (PMID 27188386)
- [NOG protein co-treated with belinostat co-treated with the compound co-treated with 4-(5-benzo(1,3)dioxol-5-yl-4-pyridin-2-yl-1H-imidazol-2-yl)benzamide] results in increased expression of EFNA1 mRNA (PMID 27188386)
- [NOG protein co-treated with entinostat co-treated with the compound co-treated with 4-(5-benzo(1,3)dioxol-5-yl-4-pyridin-2-yl-1H-imidazol-2-yl)benzamide] results in increased expression of EFNA1 mRNA (PMID 27188386)
- [NOG protein co-treated with mercuric bromide co-treated with the compound co-treated with 4-(5-benzo(1,3)dioxol-5-yl-4-pyridin-2-yl-1H-imidazol-2-yl)benzamide] results in increased expression of EFNA1 mRNA (PMID 27188386)
- [NOG protein co-treated with Panobinostat co-treated with the compound co-treated with 4-(5-benzo(1,3)dioxol-5-yl-4-pyridin-2-yl-1H-imidazol-2-yl)benzamide] results in increased expression of EFNA1 mRNA (PMID 27188386)
- [NOG protein co-treated with p-Chloromercuribenzoic Acid co-treated with the compound co-treated with 4-(5-benzo(1,3)dioxol-5-yl-4-pyridin-2-yl-1H-imidazol-2-yl)benzamide] results in increased expression of EFNA1 mRNA (PMID 27188386)
- [NOG protein co-treated with Phenylmercuric Acetate co-treated with the compound co-treated with 4-(5-benzo(1,3)dioxol-5-yl-4-pyridin-2-yl-1H-imidazol-2-yl)benzamide] results in increased expression of EFNA1 mRNA (PMID 27188386)
- [NOG protein co-treated with trichostatin A co-treated with the compound co-treated with 4-(5-benzo(1,3)dioxol-5-yl-4-pyridin-2-yl-1H-imidazol-2-yl)benzamide] results in increased expression of EFNA1 mRNA (PMID 27188386)
- [NOG protein co-treated with Valproic Acid co-treated with the compound co-treated with 4-(5-benzo(1,3)dioxol-5-yl-4-pyridin-2-yl-1H-imidazol-2-yl)benzamide] results in increased expression of EFNA1 mRNA (PMID 27188386)
- [NOG protein co-treated with Vorinostat co-treated with the compound co-treated with 4-(5-benzo(1,3)dioxol-5-yl-4-pyridin-2-yl-1H-imidazol-2-yl)benzamide] results in increased expression of EFNA1 mRNA (PMID 27188386)
- [NOG protein co-treated with Valproic Acid co-treated with the compound co-treated with 4-(5-benzo(1,3)dioxol-5-yl-4-pyridin-2-yl-1H-imidazol-2-yl)benzamide] results in increased expression of EFNA3 mRNA (PMID 27188386)
- [NOG protein co-treated with entinostat co-treated with the compound co-treated with 4-(5-benzo(1,3)dioxol-5-yl-4-pyridin-2-yl-1H-imidazol-2-yl)benzamide] results in decreased expression of EFNA5 mRNA (PMID 27188386)
- [NOG protein co-treated with Panobinostat co-treated with the compound co-treated with 4-(5-benzo(1,3)dioxol-5-yl-4-pyridin-2-yl-1H-imidazol-2-yl)benzamide] results in decreased expression of EFNA5 mRNA (PMID 27188386)
- [NOG protein co-treated with Phenylmercuric Acetate co-treated with the compound co-treated with 4-(5-benzo(1,3)dioxol-5-yl-4-pyridin-2-yl-1H-imidazol-2-yl)benzamide] results in decreased expression of EFNA5 mRNA (PMID 27188386)
- [NOG protein co-treated with trichostatin A co-treated with the compound co-treated with 4-(5-benzo(1,3)dioxol-5-yl-4-pyridin-2-yl-1H-imidazol-2-yl)benzamide] results in decreased expression of EFNA5 mRNA (PMID 27188386)
- [NOG protein co-treated with Valproic Acid co-treated with the compound co-treated with 4-(5-benzo(1,3)dioxol-5-yl-4-pyridin-2-yl-1H-imidazol-2-yl)benzamide] results in decreased expression of EFNA5 mRNA (PMID 27188386)
- [NOG protein co-treated with entinostat co-treated with the compound co-treated with 4-(5-benzo(1,3)dioxol-5-yl-4-pyridin-2-yl-1H-imidazol-2-yl)benzamide] results in decreased expression of EFNB2 mRNA (PMID 27188386)
- [NOG protein co-treated with Phenylmercuric Acetate co-treated with the compound co-treated with 4-(5-benzo(1,3)dioxol-5-yl-4-pyridin-2-yl-1H-imidazol-2-yl)benzamide] results in decreased expression of EFR3B mRNA (PMID 27188386)
- [NOG protein co-treated with Valproic Acid co-treated with the compound co-treated with 4-(5-benzo(1,3)dioxol-5-yl-4-pyridin-2-yl-1H-imidazol-2-yl)benzamide] results in decreased expression of EFR3B mRNA (PMID 27188386)
- [NOG protein co-treated with Vorinostat co-treated with the compound co-treated with 4-(5-benzo(1,3)dioxol-5-yl-4-pyridin-2-yl-1H-imidazol-2-yl)benzamide] results in decreased expression of EFR3B mRNA (PMID 27188386)
- [NOG protein co-treated with Phenylmercuric Acetate co-treated with the compound co-treated with 4-(5-benzo(1,3)dioxol-5-yl-4-pyridin-2-yl-1H-imidazol-2-yl)benzamide] results in decreased expression of EFS mRNA (PMID 27188386)
- [NOG protein co-treated with Valproic Acid co-treated with the compound co-treated with 4-(5-benzo(1,3)dioxol-5-yl-4-pyridin-2-yl-1H-imidazol-2-yl)benzamide] results in decreased expression of EFS mRNA (PMID 27188386)
- [NOG protein co-treated with belinostat co-treated with the compound co-treated with 4-(5-benzo(1,3)dioxol-5-yl-4-pyridin-2-yl-1H-imidazol-2-yl)benzamide] results in decreased expression of EGF mRNA (PMID 27188386)
- [NOG protein co-treated with entinostat co-treated with the compound co-treated with 4-(5-benzo(1,3)dioxol-5-yl-4-pyridin-2-yl-1H-imidazol-2-yl)benzamide] results in decreased expression of EGF mRNA (PMID 27188386)
- [NOG protein co-treated with mercuric bromide co-treated with the compound co-treated with 4-(5-benzo(1,3)dioxol-5-yl-4-pyridin-2-yl-1H-imidazol-2-yl)benzamide] results in increased expression of EGF mRNA (PMID 27188386)
- [NOG protein co-treated with Panobinostat co-treated with the compound co-treated with 4-(5-benzo(1,3)dioxol-5-yl-4-pyridin-2-yl-1H-imidazol-2-yl)benzamide] results in decreased expression of EGF mRNA (PMID 27188386)
- [NOG protein co-treated with p-Chloromercuribenzoic Acid co-treated with the compound co-treated with 4-(5-benzo(1,3)dioxol-5-yl-4-pyridin-2-yl-1H-imidazol-2-yl)benzamide] results in increased expression of EGF mRNA (PMID 27188386)
- [NOG protein co-treated with Phenylmercuric Acetate co-treated with the compound co-treated with 4-(5-benzo(1,3)dioxol-5-yl-4-pyridin-2-yl-1H-imidazol-2-yl)benzamide] results in increased expression of EGF mRNA (PMID 27188386)
- [NOG protein co-treated with trichostatin A co-treated with the compound co-treated with 4-(5-benzo(1,3)dioxol-5-yl-4-pyridin-2-yl-1H-imidazol-2-yl)benzamide] results in decreased expression of EGF mRNA (PMID 27188386)
- [NOG protein co-treated with Valproic Acid co-treated with the compound co-treated with 4-(5-benzo(1,3)dioxol-5-yl-4-pyridin-2-yl-1H-imidazol-2-yl)benzamide] results in decreased expression of EGF mRNA (PMID 27188386)
- [NOG protein co-treated with Vorinostat co-treated with the compound co-treated with 4-(5-benzo(1,3)dioxol-5-yl-4-pyridin-2-yl-1H-imidazol-2-yl)benzamide] results in decreased expression of EGF mRNA (PMID 27188386)
- [NOG protein co-treated with Vorinostat co-treated with the compound co-treated with 4-(5-benzo(1,3)dioxol-5-yl-4-pyridin-2-yl-1H-imidazol-2-yl)benzamide] results in increased expression of EGFL6 mRNA (PMID 27188386)
- [NOG protein co-treated with mercuric bromide co-treated with the compound co-treated with 4-(5-benzo(1,3)dioxol-5-yl-4-pyridin-2-yl-1H-imidazol-2-yl)benzamide] results in decreased expression of EGFL7 mRNA (PMID 27188386)
- [NOG protein co-treated with p-Chloromercuribenzoic Acid co-treated with the compound co-treated with 4-(5-benzo(1,3)dioxol-5-yl-4-pyridin-2-yl-1H-imidazol-2-yl)benzamide] results in decreased expression of EGFL7 mRNA (PMID 27188386)
- [NOG protein co-treated with Phenylmercuric Acetate co-treated with the compound co-treated with 4-(5-benzo(1,3)dioxol-5-yl-4-pyridin-2-yl-1H-imidazol-2-yl)benzamide] results in decreased expression of EGFL7 mRNA (PMID 27188386)
- [NOG protein co-treated with Valproic Acid co-treated with the compound co-treated with 4-(5-benzo(1,3)dioxol-5-yl-4-pyridin-2-yl-1H-imidazol-2-yl)benzamide] results in increased expression of EGFLAM mRNA (PMID 27188386)
- [NOG protein co-treated with Vorinostat co-treated with the compound co-treated with 4-(5-benzo(1,3)dioxol-5-yl-4-pyridin-2-yl-1H-imidazol-2-yl)benzamide] results in increased expression of EGFLAM mRNA (PMID 27188386)
- [NOG protein co-treated with p-Chloromercuribenzoic Acid co-treated with the compound co-treated with 4-(5-benzo(1,3)dioxol-5-yl-4-pyridin-2-yl-1H-imidazol-2-yl)benzamide] results in decreased expression of EGFR mRNA (PMID 27188386)
- [NOG protein co-treated with Phenylmercuric Acetate co-treated with the compound co-treated with 4-(5-benzo(1,3)dioxol-5-yl-4-pyridin-2-yl-1H-imidazol-2-yl)benzamide] results in increased expression of EGFR mRNA (PMID 27188386)
- [NOG protein co-treated with trichostatin A co-treated with the compound co-treated with 4-(5-benzo(1,3)dioxol-5-yl-4-pyridin-2-yl-1H-imidazol-2-yl)benzamide] results in increased expression of EGFR mRNA (PMID 27188386)
- [NOG protein co-treated with Valproic Acid co-treated with the compound co-treated with 4-(5-benzo(1,3)dioxol-5-yl-4-pyridin-2-yl-1H-imidazol-2-yl)benzamide] results in increased expression of EGFR mRNA (PMID 27188386)
- [NOG protein co-treated with methylmercuric chloride co-treated with the compound co-treated with 4-(5-benzo(1,3)dioxol-5-yl-4-pyridin-2-yl-1H-imidazol-2-yl)benzamide] results in increased expression of EGLN3 mRNA (PMID 27188386)
- [NOG protein co-treated with trichostatin A co-treated with the compound co-treated with 4-(5-benzo(1,3)dioxol-5-yl-4-pyridin-2-yl-1H-imidazol-2-yl)benzamide] results in decreased expression of EGLN3 mRNA (PMID 27188386)
- [NOG protein co-treated with Valproic Acid co-treated with the compound co-treated with 4-(5-benzo(1,3)dioxol-5-yl-4-pyridin-2-yl-1H-imidazol-2-yl)benzamide] results in decreased expression of EGLN3 mRNA (PMID 27188386)
- [NOG protein co-treated with methylmercuric chloride co-treated with the compound co-treated with 4-(5-benzo(1,3)dioxol-5-yl-4-pyridin-2-yl-1H-imidazol-2-yl)benzamide] results in increased expression of EGR1 mRNA (PMID 27188386)
- [NOG protein co-treated with p-Chloromercuribenzoic Acid co-treated with the compound co-treated with 4-(5-benzo(1,3)dioxol-5-yl-4-pyridin-2-yl-1H-imidazol-2-yl)benzamide] results in increased expression of EGR1 mRNA (PMID 27188386)
- [NOG protein co-treated with p-Chloromercuribenzoic Acid co-treated with the compound co-treated with 4-(5-benzo(1,3)dioxol-5-yl-4-pyridin-2-yl-1H-imidazol-2-yl)benzamide] results in increased expression of EGR2 mRNA (PMID 27188386)
- [NOG protein co-treated with entinostat co-treated with the compound co-treated with 4-(5-benzo(1,3)dioxol-5-yl-4-pyridin-2-yl-1H-imidazol-2-yl)benzamide] results in decreased expression of EGR3 mRNA (PMID 27188386)
- [NOG protein co-treated with Phenylmercuric Acetate co-treated with the compound co-treated with 4-(5-benzo(1,3)dioxol-5-yl-4-pyridin-2-yl-1H-imidazol-2-yl)benzamide] results in decreased expression of EGR3 mRNA (PMID 27188386)
- [NOG protein co-treated with entinostat co-treated with the compound co-treated with 4-(5-benzo(1,3)dioxol-5-yl-4-pyridin-2-yl-1H-imidazol-2-yl)benzamide] results in decreased expression of EGR4 mRNA (PMID 27188386)
- [NOG protein co-treated with p-Chloromercuribenzoic Acid co-treated with the compound co-treated with 4-(5-benzo(1,3)dioxol-5-yl-4-pyridin-2-yl-1H-imidazol-2-yl)benzamide] results in increased expression of EGR4 mRNA (PMID 27188386)
- [NOG protein co-treated with trichostatin A co-treated with the compound co-treated with 4-(5-benzo(1,3)dioxol-5-yl-4-pyridin-2-yl-1H-imidazol-2-yl)benzamide] results in decreased expression of EHBP1 mRNA (PMID 27188386)
- [NOG protein co-treated with Phenylmercuric Acetate co-treated with the compound co-treated with 4-(5-benzo(1,3)dioxol-5-yl-4-pyridin-2-yl-1H-imidazol-2-yl)benzamide] results in increased expression of EHD1 mRNA (PMID 27188386)
- [NOG protein co-treated with entinostat co-treated with the compound co-treated with 4-(5-benzo(1,3)dioxol-5-yl-4-pyridin-2-yl-1H-imidazol-2-yl)benzamide] results in increased expression of EHD2 mRNA (PMID 27188386)
- [NOG protein co-treated with Valproic Acid co-treated with the compound co-treated with 4-(5-benzo(1,3)dioxol-5-yl-4-pyridin-2-yl-1H-imidazol-2-yl)benzamide] results in increased expression of EHD2 mRNA (PMID 27188386)
- [NOG protein co-treated with Phenylmercuric Acetate co-treated with the compound co-treated with 4-(5-benzo(1,3)dioxol-5-yl-4-pyridin-2-yl-1H-imidazol-2-yl)benzamide] results in increased expression of EHD4 mRNA (PMID 27188386)
- [NOG protein co-treated with Valproic Acid co-treated with the compound co-treated with 4-(5-benzo(1,3)dioxol-5-yl-4-pyridin-2-yl-1H-imidazol-2-yl)benzamide] results in increased expression of EHD4 mRNA (PMID 27188386)
- [NOG protein co-treated with Phenylmercuric Acetate co-treated with the compound co-treated with 4-(5-benzo(1,3)dioxol-5-yl-4-pyridin-2-yl-1H-imidazol-2-yl)benzamide] results in decreased expression of EHMT2 mRNA (PMID 27188386)
- [NOG protein co-treated with Valproic Acid co-treated with the compound co-treated with 4-(5-benzo(1,3)dioxol-5-yl-4-pyridin-2-yl-1H-imidazol-2-yl)benzamide] results in decreased expression of EHMT2 mRNA (PMID 27188386)
- [NOG protein co-treated with p-Chloromercuribenzoic Acid co-treated with the compound co-treated with 4-(5-benzo(1,3)dioxol-5-yl-4-pyridin-2-yl-1H-imidazol-2-yl)benzamide] results in decreased expression of EID2B mRNA (PMID 27188386)
- [NOG protein co-treated with Phenylmercuric Acetate co-treated with the compound co-treated with 4-(5-benzo(1,3)dioxol-5-yl-4-pyridin-2-yl-1H-imidazol-2-yl)benzamide] results in decreased expression of EID2B mRNA (PMID 27188386)
- [NOG protein co-treated with trichostatin A co-treated with the compound co-treated with 4-(5-benzo(1,3)dioxol-5-yl-4-pyridin-2-yl-1H-imidazol-2-yl)benzamide] results in decreased expression of EID2B mRNA (PMID 27188386)

Compound: dorsomorphin (MeSH C516138)
